TSA2 (SGD:S000002861)
GO-CAM causal activity model. Organism: Saccharomyces cerevisiae S288C.

Annotated activities:
- TSA2 acts in cell redox homeostasis [direct assay, mutant phenotype: PMID 10681558]
- TSA2 acts in protein heterooligomerization [physical interaction: PMID 41807831]
- TSA2 acts in protein homooligomerization [direct assay: PMID 41807831]
- TSA2 acts in cellular response to oxidative stress [genetic interaction, mutant phenotype: PMID 15051715, PMID 9888818]
- TSA2 acts in protein folding (part of cellular response to heat) [direct assay: PMID 15163410]
- TSA2 has peroxiredoxin activity [direct assay: PMID 17210445, PMID 9888818]
- TSA2 has thioredoxin-dependent peroxiredoxin activity [direct assay, mutant phenotype, physical interaction: PMID 10681558, PMID 41807831]
Other statements:
- TSA2 (located in cytoplasm) [direct assay: PMID 10681558]